A drug

Properties:
Formula: C6380H9862N1690O2002S44
Exact mass: 143592.9557
Mol weight: 143681.63
Type: Peptide Monoclonal antibody
Sequence: (Heavy chain) EVQLVQSGAE VKKPGSSVKV SCKASGFNIK NTYMHWVRQA PGQGLEWIGR IDPAKGHTEY APKFLGRVTI TADESTNTAY MELSSLRSED TAVYYCYYVD VWGQGTTVTV SSASTKGPSV FPLAPSSKST SGGTAALGCL VKDYFPEPVT VSWNSGALTS GVHTFPAVLQ SSGLYSLSSV VTVPSSSLGT QTYICNVNHK PSNTKVDKKV EPKSCDKTHT CPPCPAPELL GGPSVFLFPP KPKDTLMISR TPEVTCVVVD VSHEDPEVKF NWYVDGVEVH NAKTKPREEQ YNSTYRVVSV LTVLHQDWLN GKEYKCKVSN KALPAPIEKT ISKAKGQPRE PQVYTLPPSR EEMTKNQVSL TCLVKGFYPS DIAVEWESNG QPENNYKTTP PVLDSDGSFF LYSKLTVDKS RWQQGNVFSC SVMHEALHNH YTQKSLSLSP GK (Light chain) DIQMTQSPSS LSASVGDRVT ITCHASQDIS DNIGWLQQKP GKSFKLLIYH GTNLEDGVPS RFSGSGSGTD YTLTISSLQP EDFATYYCVQ YAQFPWTFGG GTKVEIKRTV AAPSVFIFPP SDEQLKSGTA SVVCLLNNFY PREAKVQWKV DNALQSGNSQ ESVTEQDSKD STYSLSSTLT LSKADYEKHK VYACEVTHQG LSSPVTKSFN RGEC (Disulfide bridge: H22-H96, H139-H195, H215-L214, H221-H'221, H224-H'224, H256-H316, H362-H420, H'22-H'96, H'139-H'195, H'215-L'214, H'256-H'316, H'362-H'420, L23-L88, L134-L194, L'23-L'88, L'134-L'194)

Efficacy:
Immunomodulator, Anti-alpha4/beta7 integrin antibody

Targets:
ITGA4/ITGB7

Pathways of the targets:
Focal adhesion (hsa04510)
ECM-receptor interaction (hsa04512)
Cell adhesion molecule (CAM) interaction (hsa04514)

The drug described above: Trosunilimab (USAN/INN)
KEGG drug D13087

Classification:
Target-based classification of drugs > Cell surface molecules and ligands > Cell adhesion molecules: other families > Integrins > ITGA4/ITGB7

Comment:
Treatment of HIV infection

Cross-references:
CAS: 2550297-60-2
PubChem: 508750757
» Japanese version   » Back
